hCRY1-mPer2 complex
Mammalia, CORUM

CRY binds to a CLOCK:BMAL1:E-box in vitro, theCRY:PER heterodimer does not, suggesting that PER interfereswith binding of CRY to the transactivator on DNA. In supportof this conclusion, it was found that when PER was added to theCRY:CLOCK:BMAL1:E-box complex, CRY was removed fromthe complex.

Functions: circadian rhythm; nucleus
Cell line: mouse skin fibroblasts; hCRY1 plasmid
Purification: electrophoretic mobility shift assay
Reference: PMID 21613214

Subunits (2):
- CRY1: Cryptochrome-1
- Per2: Period circadian protein homolog 2
